MNXR112523: Spermidine: oxygen oxidoreductase

Reaction: putrescine + H2O2 + 3-aminopropanal = spermidine + O2 + H2O
Mass and charge balanced.
Compounds:
- putrescine (MNXM118; chebi:326268), C4H14N2, charge 2, SMILES [NH3+]CCCC[NH3+]
- H2O2 (MNXM732620; chebi:16240), H2O2, charge 0, SMILES [H]OO[H]
- 3-aminopropanal (MNXM736082; chebi:58374), C3H8NO, charge 1, SMILES [NH3+]CCC=O
- spermidine (MNXM124; chebi:57834), C7H22N3, charge 3, SMILES [NH3+]CCCC[NH2+]CCC[NH3+]
- O2 (MNXM735438; chebi:15379), O2, charge 0, SMILES O=O
- H2O (WATER; mnx:WATER), H2O, charge 0, SMILES [H]O[H]
EC numbers: 1.5.3.13 (N(1)-acetylpolyamine oxidase); 1.5.3.16 (spermine oxidase); 1.5.3.17 (non-specific polyamine oxidase)

The same reaction in each source database:
- BiGG SDOOR_c (Spermidine: oxygen oxidoreductase): Hydrogen peroxide + Putrescine + Beta-Aminopropion aldehyde = H2O H2O + O2 O2 + Spermidine
- KEGG R09077 (spermidine:oxygen oxidoreductase (3-aminopropanal-forming)): Spermidine + Oxygen + H2O <=> Putrescine + 3-Aminopropanal + Hydrogen peroxide
- MetaCyc RXN-12089: spermidine + dioxygen + H2O => putrescine + 3-aminopropanal + hydrogen peroxide
- Rhea 25808: spermidine + O2 + H2O = 3-aminopropanal + putrescine + H2O2
- SABIO-RK 7730: H2O + O2 + Spermidine = H2O2 + Putrescine + 3-Aminopropanal
- ModelSEED rxn15946 (spermidine:oxygen oxidoreductase (3-aminopropanal-forming); AtPAO3; Fms1; R09077; non-specific polyamine oxidase; polyamine oxidase (ambiguous); polyamine:oxygen oxidoreductase (3-aminopropanal or 3-acetamidopropanal-forming)): H2O + O2 + Spermidine = H2O2 + Putrescine + 3-Aminopropanal
- ModelSEED rxn22384 (polyamine:oxygen oxidoreductase (3-aminopropanal or 3-acetamidopropanal-forming); AtPAO3; Fms1; RXN-12089.x; non-specific polyamine oxidase; polyamine oxidase (ambiguous); spermidine:oxygen oxidoreductase (3-aminopropanal-forming)): H2O + O2 + Spermidine = H2O2 + Putrescine + 3-Aminopropanal
